MNXR96632: Ceramide 2 C24 endoplasmic reticular transport

Reaction: Ceramide 2 Phytosphingosinen C240 [side 1] = Ceramide 2 Phytosphingosinen C240 [side 2]
Mass and charge balanced. Transport between compartments.
Compounds:
- Ceramide 2 Phytosphingosinen C240 (MNXM2988; biggM:cer2_24)

The same reaction in each source database:
- BiGG CER2_24ter (Ceramide 2 C24 endoplasmic reticular transport): Ceramide 2  Phytosphingosinen C240  C42H85NO4 [endoplasmic reticulum] = Ceramide 2  Phytosphingosinen C240  C42H85NO4 [cytosol]
